mmu-miR-294-5p
Mus musculus, miRTarBase

Content: experimentally tested microRNA to target interactions; genes are those of the organism named

Repressed targets with strong evidence (1):
- Pax6 (paired box 6): Luciferase reporter assay, qRT-PCR, Western blot (site AAAUGGCGGUUAGAAGCACUUC, AAAUGGCGGUUAGAAGCCAGUC); PMID 23843298
